A drug

Properties:
Formula: C6H6N2O3
Exact mass: 154.0378
Mol weight: 154.12

Efficacy:
Antihyperlipidemic

Name of this drug: Acipimox (INN/BAN)
KEGG drug D07190

Classification:
Anatomical Therapeutic Chemical (ATC) classification > C CARDIOVASCULAR SYSTEM > C10 LIPID MODIFYING AGENTS > C10A LIPID MODIFYING AGENTS, PLAIN > C10AD Nicotinic acid and derivatives > C10AD06 Acipimox

Comment:
Nicotinic acid derivative
ATC code: C10AD06

Cross-references:
CAS: 51037-30-0
PubChem: 51091528
LigandBox: D07190
NIKKAJI: J10.290C
